Pathway: phosphatidylcholine biosynthesis
Organism: Schizosaccharomyces japonicus (strain yFS275 / FY16936) (Fission yeast)

Class: Phospholipid metabolism

Member: Phosphatidylethanolamine N-methyltransferase, gene cho2, UniProt B6JWP7, EC 2.1.1.17
  a 1,2-diacyl-sn-glycero-3-phosphoethanolamine + S-adenosyl-L-methionine = a 1,2-diacyl-sn-glycero-3-phospho-N-methylethanolamine + S-adenosyl-L-homocysteine + H(+) [RHEA:11164]
  Location: Endoplasmic reticulum membrane; Multi-pass membrane protein
  Function: Catalyzes the first step of the methylation pathway of phosphatidylcholine biosynthesis, the SAM-dependent methylation of phosphatidylethanolamine (PE) to phosphatidylmonomethylethanolamine (PMME).
  Evidence for the pathway: by sequence model
